RRP3 (SGD:S000001107)
Organism: Saccharomyces cerevisiae S288C
Type: Gene Ontology causal activity model

Annotated activities:
- RRP3 has ATP-dependent activity, acting on RNA [direct assay: PMID 23153376]
- RRP3 has RNA helicase activity [direct assay: PMID 23153376]
- RRP3 acts in maturation of SSU-rRNA from tricistronic rRNA transcript (SSU-rRNA, 5.8S rRNA, LSU-rRNA) [mutant phenotype: PMID 16449634]
Other statements:
- RRP3 (located in nucleolus) [curator inference: PMID 16449634]